Organism: Staphylococcus aureus (strain JH9)

Sub-pathway: 5-aminolevulinate from L-glutamyl-tRNA(Glu)
Step 1 of 2: Glutamyl-tRNA reductase, gene hemA (SaurJH9_1730), UniProt A5ITJ7, EC 1.2.1.70
  (S)-4-amino-5-oxopentanoate + tRNA(Glu) + NADP(+) = L-glutamyl-tRNA(Glu) + NADPH + H(+) [RHEA:12344]
  Evidence for the pathway: by sequence model
Step 2 of 2: Glutamate-1-semialdehyde 2,1-aminomutase 1, gene hemL1 (SaurJH9_1725), UniProt A5ITJ2, EC 5.4.3.8
  (S)-4-amino-5-oxopentanoate = 5-aminolevulinate [RHEA:14265]
  Cofactors: pyridoxal 5'-phosphate
  Location: Cytoplasm
  Evidence for the pathway: by sequence model
Step 2 of 2: Glutamate-1-semialdehyde 2,1-aminomutase 2, gene hemL2 (SaurJH9_1918), UniProt A5IU30, EC 5.4.3.8
  (S)-4-amino-5-oxopentanoate = 5-aminolevulinate [RHEA:14265]
  Cofactors: pyridoxal 5'-phosphate
  Location: Cytoplasm
  Evidence for the pathway: by sequence model

Sub-pathway: coproporphyrinogen-III from 5-aminolevulinate
Step 2 of 4: Porphobilinogen deaminase, gene hemC (SaurJH9_1728), UniProt A5ITJ5, EC 2.5.1.61
  4 porphobilinogen + H2O = hydroxymethylbilane + 4 NH4(+) [RHEA:13185]
  Cofactors: dipyrromethane
  Evidence for the pathway: by sequence model
Step 4 of 4: Uroporphyrinogen decarboxylase, gene hemE (SaurJH9_1887), UniProt A5ITZ9, EC 4.1.1.37
  uroporphyrinogen III + 4 H(+) = coproporphyrinogen III + 4 CO2 [RHEA:19865]
  Location: Cytoplasm
  Evidence for the pathway: by sequence model

Pathway: protoporphyrin-IX biosynthesis (porphyrin-containing compound metabolism) in Staphylococcus aureus (strain JH9).
